YNCC0014W (SGD:S000006738)
GO-CAM causal activity model. Organism: Saccharomyces cerevisiae S288C.

Annotated activities:
- YNCC0014W acts in translational elongation [curator inference: PMID 9023104]
- YNCC0014W has triplet codon-amino acid adaptor activity [match to sequence model: PMID 9023104]
Other statements:
- YNCC0014W (located in cytosol) [curator inference: PMID 9023104]